Organism: Methanococcoides burtonii (strain DSM 6242 / NBRC 107633 / OCM 468 / ACE-M)

Sub-pathway: NAD(+) from deamido-NAD(+) (ammonia route)
Step 1 of 1: NH(3)-dependent NAD(+) synthetase, gene nadE (Mbur_1809), UniProt Q12V31, EC 6.3.1.5
  deamido-NAD(+) + NH4(+) + ATP = AMP + diphosphate + NAD(+) + H(+) [RHEA:21188]
  Evidence for the pathway: by sequence model

Sub-pathway: iminoaspartate from L-aspartate (dehydrogenase route)
Step 1 of 1: L-aspartate dehydrogenase, gene nadX (Mbur_1681), UniProt Q12VF1, EC 1.4.1.21
  L-aspartate + NADP(+) + H2O = oxaloacetate + NH4(+) + NADPH + H(+) [RHEA:11784]
  L-aspartate + NAD(+) + H2O = oxaloacetate + NH4(+) + NADH + H(+) [RHEA:11788]
  Evidence for the pathway: by sequence model

Sub-pathway: nicotinate D-ribonucleotide from nicotinate
Step 1 of 1: Nicotinate phosphoribosyltransferase, gene pncB (Mbur_0321), UniProt Q12Z05, EC 6.3.4.21
  5-phospho-alpha-D-ribose 1-diphosphate + nicotinate + ATP + H2O = nicotinate beta-D-ribonucleotide + ADP + phosphate + diphosphate [RHEA:36163]
  Evidence for the pathway: by sequence model

Pathway: NAD(+) biosynthesis (cofactor biosynthesis) in Methanococcoides burtonii (strain DSM 6242 / NBRC 107633 / OCM 468 / ACE-M).
